L-arabinose degradation via L-arabinitol in Trichoderma reesei (strain QM6a) (Filamentous fungus) (Hypocrea jecorina)

Class: Carbohydrate degradation

Sub-pathway: D-xylulose 5-phosphate from L-arabinose (fungal route)
Step 3 of 5: L-xylulose reductase, gene lxr3, UniProt G0RH19, EC 1.1.1.10
  xylitol + NADP(+) = L-xylulose + NADPH + H(+) [RHEA:17025] PMID:23506391
  Evidence for the pathway: curator inference
